Reaction: L-prolinylglycine + L-tryptophan = Trp-Pro-Gly + H2O
Mass and charge balanced.
Compounds:
- L-prolinylglycine (MNXM1370137; chebi:61696), C7H12N2O3, charge 0, SMILES O=C([O-])CNC(=O)[C@@H]1CCC[NH2+]1
- L-tryptophan (MNXM741553; chebi:57912), C11H12N2O2, charge 0, SMILES [NH3+][C@@H](CC1=CNC2=C1C=CC=C2)C(=O)[O-]
- Trp-Pro-Gly (MNXM744945; chebi:164820), C18H22N4O4, charge 0, SMILES N[C@@H](CC1=CNC2=C1C=CC=C2)C(=O)N1CCC[C@H]1C(=O)NCC(=O)O
- H2O (WATER; mnx:WATER), H2O, charge 0, SMILES [H]O[H]

The same reaction in each source database:
- BiGG: H+ + H2O H2O + Tryptophanyl-Prolyl-Glycine = L-Prolinylglycine + L-Tryptophan
- VMH: L-tryptophan + L-Prolinylglycine => Water + h + Tryptophanyl-Prolyl-Glycine

Names: Metabolism (Formation/Degradation) of TrpProGly

Source identifiers: BiGG TRPPROGLYr, VMH TRPPROGLYr
MetaNetX MNXR163085
